6'-deoxychalcone metabolism

Organisms with evidence: not recorded in this copy
Source: MetaCyc

Steps:
1. isoliquiritigenin + oxygen + a reduced [NADPH-hemoprotein reductase] => butein + an oxidized [NADPH-hemoprotein reductase] + H2O (EC 1.14.14.-; RXN-8009)
   enzyme: chalcone 3-hydroxylase, gene not recorded; inhibited by p-hydroxymercuribenzoate, NADP+ (competitive), tetcyclacis, ketoconazole
2. UDP-α-D-glucose + butein => H+ + butein 4'-β-D-glucoside + UDP (EC 2.4.1.-; RXN-8011)
   enzyme: butein 4'-glucosyltransferase, gene not recorded (protein 6'-deoxychalcone 4'-glucosyltransferase); inhibited by Zn2+, p-hydroxymercuribenzoate, Cu2+, N-ethylmaleimide (allosteric)
   enzyme: butein 4'-glucosyltransferase, gene not recorded (protein 6'-deoxychalcone 4'-glucosyltransferase); inhibited by p-hydroxymercuribenzoate, Zn2+, N-ethylmaleimide, Cu2+
3. UDP-α-D-glucose + isoliquiritigenin => H+ + isoliquiritigenin 4'-glucoside + UDP (EC 2.4.1.-; RXN-8010)
   enzyme: isoliquiritigenin 4'-glucosyltransferase, gene not recorded (protein 6'-deoxychalcone 4'-glucosyltransferase); inhibited by p-hydroxymercuribenzoate, Cu2+, N-ethylmaleimide, Zn2+

Identifier: PWY-5161
Pathway class: Chalcone Biosynthesis
Linked pathways: isoliquiritigenin -> flavonoid biosynthesis; butein -> aurone biosynthesis
Expected taxonomic range: Magnoliopsida
Expected taxonomic range: Magnoliopsida
